Reaction: GDP (MNXM1103285) + beta-D-Man-(1->4)-beta-D-GlcA-(1->2)-alpha-D-Man-(1->3)-beta-D-Glc-(1->4)-alpha-D-Glc-di-trans,octa-cis-undecaprenyl diphosphate (MNXM1371554) + H(+) (MNXM1) = GDP-alpha-D-mannose (MNXM1104188) + beta-D-GlcA-(1->2)-alpha-D-Man-(1->3)-beta-D-Glc-(1->4)-alpha-D-Glc-1-diphospho-ditrans,octacis-undecaprenol (MNXM733649)
Mass and charge balanced.
Compounds:
- GDP (MNXM1103285; chebi:58189), C10H12N5O11P2, charge -3, SMILES NC1=NC2=C(N=CN2[C@@H]2O[C@H](COP(=O)([O-])OP(=O)([O-])[O-])[C@@H](O)[C@H]2O)C(=O)N1
- beta-D-Man-(1->4)-beta-D-GlcA-(1->2)-alpha-D-Man-(1->3)-beta-D-Glc-(1->4)-alpha-D-Glc-di-trans,octa-cis-undecaprenyl diphosphate (MNXM1371554; chebi:61230), C85H137O33P2, charge -3, SMILES CC(C)=CCC/C(C)=C/CC/C(C)=C/CC/C(C)=C\CC/C(C)=C\CC/C(C)=C\CC/C(C)=C\CC/C(C)=C\CC/C(C)=C\CC/C(C)=C\CC/C(C)=C\COP(=O)([O-])OP(=O)([O-])O[C@H]1O[C@H](CO)[C@@H](O[C@@H]2O[C@H](CO)[C@@H](O)[C@H](O[C@H]3O[C@H](CO)[C@@H](O)[C@H](O)[C@@H]3O[C@@H]3O[C@H](C(=O)[O-])[C@@H](O[C@@H]4O[C@H](CO)[C@@H](O)[C@H](O)[C@@H]4O)[C@H](O)[C@H]3O)[C@H]2O)[C@H](O)[C@H]1O
- H(+) (MNXM1; mnx:PROTON), H, charge 1, SMILES [H+]
- GDP-alpha-D-mannose (MNXM1104188; chebi:57527), C16H23N5O16P2, charge -2, SMILES NC1=NC2=C(N=CN2[C@@H]2O[C@H](COP(=O)([O-])OP(=O)([O-])O[C@H]3O[C@H](CO)[C@@H](O)[C@H](O)[C@@H]3O)[C@@H](O)[C@H]2O)C(=O)N1
- beta-D-GlcA-(1->2)-alpha-D-Man-(1->3)-beta-D-Glc-(1->4)-alpha-D-Glc-1-diphospho-ditrans,octacis-undecaprenol (MNXM733649; metacycM:CPD-12771), C79H127O28P2, charge -3, SMILES C/C=C(/C)CC/C=C(/C)CC/C=C(/C)CC/C=C(/C)CC/C=C(/C)CC/C=C(/C)CC/C=C(/C)CC/C=C(/C)CC/C=C(\C)CC/C=C(\C)CC/C=C(\C)COP(=O)([O-])OP(=O)([O-])O[C@H]1O[C@H](CO)[C@@H](O[C@@H]2O[C@H](CO)[C@@H](O)[C@H](O[C@H]3O[C@H](CO)[C@@H](O)[C@H](O)[C@@H]3O[C@@H]3O[C@H](C(=O)[O-])[C@@H](O)[C@H](O)[C@H]3O)[C@H]2O)[C@H](O)[C@H]1O

The same reaction in each source database:
- ModelSEED: GDP-mannose + GlcA-beta-(1,2)-D-Man-alpha-(1,3)-D-Glc-beta-(1,4)-Glc-alpha-1-diphosphoundecaprenol = GDP + D-Man-beta-(1->4)-GlcA-beta-(1->2)-D-Man-alpha-(1->3)-D-Glc-beta-(1->4)-D-Glc-alpha-1-diphospho-ditrans,octacis-undecaprenol

Names: GumI; GDP-mannose:GlcA-beta-(1->2)-D-Man-alpha-(1->3)-D-Glc-beta-(1->4)-D-Glc-alpha-1-diphospho-ditrans,octacis-undecaprenol 4-beta-mannosyltransferase; GlcA-beta-(1->2)-D-Man-alpha-(1->3)-D-Glc-beta-(1->4)-D-Glc-alpha-1-diphospho-ditrans,octacis-undecaprenol 4-beta-mannosyltransferase; RXN-11789.c
EC numbers: 2.4.1.251 (GlcA-beta-(1->2)-D-Man-alpha-(1->3)-D-Glc-beta-(1->4)-D-Glc-alpha-1-diphospho-ditrans,octacis-undecaprenol 4-beta-mannosyltransferase)
Source identifiers: ModelSEED rxn22136
MetaNetX MNXR198046
